Type: protein
Organism: Homo sapiens

Curated causal relations that act on it:
PKA (protein family: PRKACA, PRKACG, PRKACB) up-regulates the activity of [this protein] by phosphorylation at Ser162 (RALLRKAsSLPPTTA), Ser117 (GNLQRRAsQKELRKS).
  Evidence (PMID 18312413; in vitro): The N-terminus has two phosphorylation sites for cyclic nucleotide monophosphate-dependent protein kinases (Ser117, Ser168). Phosphorylation of both by cAMP-dependent protein kinase decreased the EC50 value for cGMP from 72 to 23 μm. Effect of phosphorylations at Ser117 and Ser162. Here, serine phosphorylation by the catalytic subunit of cAK, albeit not known whether at position 117, 162 or both, increased cGMP affinity about threefold.

tadalafil (chemical) down-regulates the activity of [this protein] by chemical inhibition.
  Evidence (PMID 21189023; Homo sapiens, MDA-MB-231 cell): All of the final compounds and intermediates synthesized were screened for in vitro tumor cell growth inhibition activity using the human MDA-MB-231 breast tumor cell line and for inhibition of recombinant human PDE5 at a single concentration of 10 μM. For compounds showing >60% inhibition, the IC50 was determined by testing a range of eight concentrations with quadruple replicates per concentration, tadalafil used as a positive control.  Conversely, tadalafil possessed a selectivity index of just 16.6 for PDE5 versus PDE11

Regulated entity: PDE11A
Identifier: Q9HCR9
Protein name: Dual 3',5'-cyclic-AMP and -GMP phosphodiesterase 11A